PSMB4 (proteasome (prosome, macropain) subunit, beta type, 4)
Signalling relations curated in SPIKE. Organism: Homo sapiens.

- Interacts with: H2AX (IP) [PMID 20000738]; SMAD1 (IP) [PMID 15231748, 16189514]; HLA-C (Y2H) [PMID 17145710]; PSMA2 (Y2H) [PMID 17145710]; PSMA3 (IP) [PMID 16713569]; POMP (Y2H) [PMID 17948026]; IKBKE (Y2H) [PMID 17145710, 17353931]; TRAF6 (Y2H) [PMID 17145710, 17353931]; PSMA1 (IP) [PMID 16713569]; PLSCR1 (IP) [PMID 16713569]; NME2 (Y2H) [PMID 17145710, 17353931]; HLA-B (Y2H) [PMID 17145710, 17353931]; PSMB5 (Y2H) [PMID 17948026]; PSMB7 (Y2H) [PMID 17948026]; PLK1 (IP) [PMID 16189514]